Reaction: (11Z)-eicosenoyl-CoA + diphosphate + AMP = (11Z)-eicosenoate + ATP + CoA
Mass and charge balanced.
Compounds:
- (11Z)-eicosenoyl-CoA (MNXM1103876; chebi:74069), C41H68N7O17P3S, charge -4, SMILES CCCCCCCC/C=C\CCCCCCCCCC(=O)SCCNC(=O)CCNC(=O)[C@H](O)C(C)(C)COP(=O)([O-])OP(=O)([O-])OC[C@H]1O[C@@H](N2C=NC3=C2N=CN=C3N)[C@H](O)[C@@H]1OP(=O)([O-])[O-]
- diphosphate (MNXM11; chebi:33019), HO7P2, charge -3, SMILES [H]OP(=O)([O-])OP(=O)([O-])[O-]
- AMP (MNXM728294; chebi:456215), C10H12N5O7P, charge -2, SMILES NC1=NC=NC2=C1N=CN2[C@@H]1O[C@H](COP(=O)([O-])[O-])[C@@H](O)[C@H]1O
- (11Z)-eicosenoate (MNXM1107952; chebi:32426), C20H37O2, charge -1, SMILES CCCCCCCC/C=C\CCCCCCCCCC(=O)[O-]
- ATP (MNXM3; chebi:30616), C10H12N5O13P3, charge -4, SMILES NC1=NC=NC2=C1N=CN2[C@@H]1O[C@H](COP(=O)([O-])OP(=O)([O-])OP(=O)([O-])[O-])[C@@H](O)[C@H]1O
- CoA (MNXM727276; chebi:57287), C21H32N7O16P3S, charge -4, SMILES CC(C)(COP(=O)([O-])OP(=O)([O-])OC[C@H]1O[C@@H](N2C=NC3=C2N=CN=C3N)[C@H](O)[C@@H]1OP(=O)([O-])[O-])[C@@H](O)C(=O)NCCC(=O)NCCS

The same reaction in each source database:
- BiGG: AMP C10H12N5O7P + Diphosphate + 11-cis-eicosenoyl-CoA = ATP C10H12N5O13P3 + Coenzyme A + 11-cis-eicosenoate
- BiGG: AMP C10H12N5O7P + Diphosphate + 11-cis-eicosenoyl-CoA = Coenzyme A + ATP C10H12N5O13P3 + 11-cis-eicosenoate
- VMH: ATP + Coenzyme A + Eicosenoic acid => AMP + Diphosphate + 11-cis-eicosenoyl-CoA

Names: Long-Chain-Fatty-Acid Coenzyme A Ligase

Source identifiers: BiGG HMR_0293, BiGG HMR_2967, VMH HMR_0293, VMH HMR_2967
MetaNetX MNXR158296
